# bin (biniou)

Organism: Drosophila melanogaster
Source: DroID transcription factor to gene interactions

Targets from REDfly-18-JAN-11 (3):
FBgn0003888, dpp, Hand

Targets from modENCODE-24-JAN-11 (620):
sima, Cont, Ldh, FBgn0003887, CG17646, aop, Smyd3, ball, CG17776, CG3829, unk, cnn, E(bx), Adk2, Rtel1, ph-p, CG4911, klar, Mkp3, CG31904, Paris, CG7560, Naa80, LeuRS-m, Dek,
ReepA, Zir, AhcyL2, Tm2, Cox17, CG30460, Hr39, rod, sol, grp, moody, asRNA:CR42254, CG1387, CG5953, Sr-CIV, CG4730, CG12343, FBgn0262511, sd, CG5196, sprt, squ, Hmgcr, Xrcc2, CG9107,
Pcf11, Nrx-IV, Srp19, DPCoAC, CG14339, CG16865, CG7988, CG32713, CG1142, bif, Galphaf, Ugt317A1, eIF2A, Invadolysin, ghi, Wnt5, Adat1, tant, CG9416, CG17124, hpo, CG30116, GluRIIE, cic, Mlc2,
Diedel, CG42327, Dredd, RanBPM, Nil, ND-18, CG7029, CG8321, gprs, CG13551, Src64B, Cyt-b5, Rpp25, TpnC47D, CG6867, CG43897, CG31664, Or71a, Dtg, FASN1, vri, CG18135, YL-1, Ttc30, fax,
jvl, Su(z)2, tok, CG13185, CG30015, whd, CG12325, CG18128, EcR, CG31126, ush, Fas3, Rab18, CG11170, FBgn0086901, cad, Rhau, CG4829, MTA1-like, spi, CG4313, CG1792, Cul1, Eip75B, msb1l,
E(spl)malpha-BFM, CG15386, drl, Vps13D, PlexA, Smn, SLC5A11, Bug22, Hsp70Ba, CG12896, beag, step, atl, FoxK, Usp5, htl, lncRNA:CR30055, IntS6, pygo, CG17574, CG3448, Ptpmeg2, CG32182, mfrn, Nuak,
Hmt4-20, HGTX, Raf, lncRNA:CR32582, mRpL3, Pkn, jing, Rpn13, CG33474, for, CG32313, PolrMT, Andorra, koi, Sox21b, THADA, CG6685, Mtap, Hus1-like, CG10663, ab, Cyp4ac3, alt, CG13887, Nf1,
cana, CG6785, Tango6, D2hgdh, Act57B, Lk6, eIF2Balpha, H15, CG11825, milt, Doc3, PAN3, Irbp18, Saf6, dnt, ttk, CG12594, numb, CG31626, FBgn0036999, CG4945, pan, CG33136, Ncoa6, CG15186,
Hsp70Bb, pcm, H2.0, ome, MICAL-like, CG8032, dx, Polr1D, Vps13B, Hsp70Ab, Lectin-galC1, MED16, wit, Ehbp1, CG9663, LSm3, Pgant7, Nak, bchs, CG31468, CG31999, rg, ari-2, Hr4, Ubi-p5E,
Taf10b, CBP, FBgn0001981, JTBR, CG13807, BORCS6, Nup98-96, CG10445, Chc, Cpsf100, Ilp6, Adck5, BtbVII, Mhc, CG17266, kibra, CG13086, sqz, trsn, FBgn0086899, CG31122, REPTOR, CG2310, Thor, Tmem214,
l(3)neo38, grnd, CG9626, waw, PIG-P, CG12768, fok, Rgk3, CG10898, CG31224, FBgn0022772, Smox, CG1674, mspo, wls, mRpS17, CG11149, 5PtaseI, CG13630, rols, CG13365, PGAP3, CG9777, CG13921, RasGAP1,
Rgl, HDAC4, atos, mbl, Cbs, robo2, E(spl)mbeta-HLH, CG11267, jumu, Gel, Drat, CG42371, brat, eyg, Mettl3, Tpst, FoxL1, Epac, SNF4Agamma, stops, CG10962, MAPk-Ak2, CG34150, CG6966, Myc,
sea, Ubc7, CG3386, Tsen2, CG9948, Ada, CG3163, TfIIB, PH4alphaEFB, Nmd3, Hsp70Aa, Chsy, Sik3, E2f1, csw, CG5828, park, ACOX1, CG11076, dac, pkaap, Nop17l, Mvl, shn, BNIP3,
tefu, CycG, Rala, CG6330, Nost, Wsck, lds, Hsc70-4, CG9992, ENGase, CG43078, kat80, CG7183, fry, Pgant5, Mlp60A, CG34376, CG11178, lncRNA:CR34052, CstF64, Hsepi, Dad, ci, alpha-Est7, Pino,
CG6550, Atg7, Taf10, orion, Pef, Fem-1, CG11777, CG15611, slp1, CG3638, hlk, CG42699, tmod, Ugt49B2, CG4199, sgl, bin3, Galphai, Krn, CG14757, Syb, mnb, east, mdy, Alh,
fru, CG4942, Dhc64C, mRpL2, CG17230, CG14711, Socs16D, His2Av, Bacc, Cyp4d1, ICA69, CG15118, CG7523, Rcd2, CG6356, fwd, bun, Vlet, CG33253, ko, CG11134, Pax, cact, mud, wun,
CG3625, Atat, Targ3, p, pyd, boca, Cul5, raskol, mRpS16, RpL35, CG32772, CG8306, SPARC, LanA, hd, RpL7A, bru3, Sxl, RhoGAP16F, CAP, frj, cg, CG7220, Sec23, CG6656,
CG30373, CG15443, sws, CG32590, CG1888, CG15771, CG6770, CG4239, Ent1, Strn-Mlck, sm, Graf, mthl1, MED14, CG7881, Spec2, UbcE2H, Trl, mlt, CG5039, Pur-alpha, Caf1-105, CG10864, retm, CG11050,
CG33725, CG10710, SoYb, wake, stck, Vps13, CG13996, MFS14, CG32121, mtgo, ex, CG15528, CG43367, arm, Ack, Spn43Aa, cuff, kermit, Hsp70Bbb, CG4984, galene, Tsp42Ei, Sec6, Pex12, Mlc1,
FBgn0005630, Lime, vimar, CkIalpha, ocm, e(y)3, Bicra, FBgn0013984, tkv, FBgn0019643, neo, Golgin97, CG31145, KrT95D, FBgn0259680, laf, CG5273, BEAF-32, Neurochondrin, Psc, Mnat9, Pde11, CG13901, lgs, mio,
fray, CG10433, DCP2, Gorab, APP-BP1, Dronc, CG33695, kuz, Dp, Toll-7, Pif1A, Prx6c, Prx6b, SREBP, Cpr78E, stac, org-1, dor, raw, Jon65Ai, mbc, Fpgs1, Doa, px, lin-52,
CG7655, FBgn0050497, crp, Nop60B, fzr, CG3529, Vsp37A, Ncc69, CG10543, CG17002, Abcd3, MED6, Atg17, CG31323, Plp, miple2, CG5180, LanB1, puc, CCT5, su(sable), Diap1, GlcAT-P, Hsp70Bc, Act87E,
Dpm3, lili, Flo2, mthl15, Pde8, Psf3, CG42676, Oda, cwo, Tdg, CG1416, Dph4, qm, eg, elav, l(2)gl, CG8852, CG4853, CG9692, CG10365, Xe7, CG13796, Cerk, MCU, CG31211,
Nt5b, CG10077, Cap-D3, brwl, r, Ptpmeg, Ptp99A, dia, cmet, spdi, Pcyt1, Mps1, Stat92E, Ndfip, oxt, CG44838, mth, sip1, CG31823, kuk, CG14667, Gp93, CG17746, beta4GalNAcTB, Myd88,
Daxx, smash, ATPsynbeta, Syn2, CG10973, SkpA, CG1463, zfh1, Adgf-A2, CG31337, SMC3, CtsL1, HSPC300, Indy, phtf, bbx, Rs1, RhoGEF3, Sox14, Pdk1

Targets from modENCODE-24-JAN-11,REDfly-18-JAN-11 (1):
- bap (bagpipe)
